Annexin A5 suppresses cyclooxygenase-2 expression by downregulating the protein kinase C-ζ–nuclear factorKB signaling pathway in prostate cancer cells
Annexin A5 suppresses cyclooxygenase-2 expression by downregulating the protein kinase C-ζ–nuclear factor-κB signaling pathway in prostate cancer cells. Hyoung-Seok Baek, et al. Oncotarget. 2017 Sep 26;8(43):74263-74275. PMC5650338, F7

Scheme for ANXA5 suppressed COX-2 expression via PKC-ζ – NF-κB signaling in prostate cancer cells.

Candidate Homo sapiens genes, from OCR of the figure and alias matching: ANXA5, NFKBIA, CD40, ARHGEF7, ASCC1, H3P40, RELA, SYT1, GORASP1, WNK1, NFKB1, PTGS2, EP300, CREBBP, EIF4E, OPN1LW, PAG1, PCBP4
